A lipid-related gene of Mus musculus (LIPID MAPS Proteome Database).

Catalytic Activity: ATP + 1,2-diacyl-sn-glycerol = ADP + 1,2- diacyl-sn-glycerol 3-phosphate.
Similarity: Belongs to the eukaryotic diacylglycerol kinase family.
Similarity: Contains 1 DAGKc domain.
Similarity: Contains 1 PH domain.
Similarity: Contains 2 phorbol-ester/DAG-type zinc fingers.
Similarity: Contains PH domain.
GO function: ATP binding (IEA); diacylglycerol kinase activity (IEA); NAD+ kinase activity (IEA)
GO process: diacylglycerol metabolic process (IEA); intracellular signal transduction (IEA); protein kinase C-activating G-protein coupled receptor signaling pathway (IEA); response to oxidative stress (IEA)
GO component: plasma membrane (IEA)
Domains: ATP-NAD kinase-like domain; Diacylglycerol kinase, accessory domain; Diacylglycerol kinase, catalytic domain; Pleckstrin homology domain; Pleckstrin homology-like domain; Protein kinase C-like, phorbol ester/diacylglycerol-binding domain

Together, these records describe Dgkk, diacylglycerol kinase kappa (Mus musculus).